MAGEA9: pathway-derived functional interactions
Reactome functional interaction network. Organism: Homo sapiens.

MAGEA9 is acted on by [expression control] CEBPB, CTCF, E2F6, EGR1, EP300, FOXA1, FOXA2, MAX, REST.